Organism: Vibrio vulnificus (strain YJ016)

Sub-pathway: glycolate from 2-phosphoglycolate
Step 1 of 1: Phosphoglycolate phosphatase, gene gph (VV3059), UniProt Q7MH14, EC 3.1.3.18
  2-phosphoglycolate + H2O = glycolate + phosphate [RHEA:14369]
  Cofactors: Mg(2+)
  Evidence for the pathway: by sequence model

Pathway: glycolate biosynthesis (organic acid metabolism) in Vibrio vulnificus (strain YJ016).
